RANBP9 (Homo sapiens): relations recorded in PhosphoSitePlus

RANBP9 has its phosphorylation controlled by ATM [PMID 17525332, 26943034].